Drug: Glutamic acid (USP)
KEGG drug D00007
Also called: L-Glutamic acid (JP19)

Properties:
Formula: C5H9NO4
Exact mass: 147.0532
Mol weight: 147.13

Efficacy:
Dietary supplement

Classification:
Risk category of Japanese OTC drugs > Third-class OTC drugs > Inorganic and organic chemicals > Glutamic acid
Drugs listed in the Japanese Pharmacopoeia > Chemicals

Comment:
Same as: C00025
Product (mixture): D02397<JP>

Cross-references:
CAS: 56-86-0
PubChem: 7847075
ChEBI: 16015
PDB-CCD: GGL[PDBj] GLU[PDBj]
LigandBox: D00007
J-GLOBAL: J9.171E
